Verapamil
Canis lupus familiaris, Comparative Toxicogenomics Database, MeSH D014700

Interactions in context:
- [Verapamil results in decreased activity of ABCB1 protein] which affects the transport of Digoxin (PMID 20510202)

Effects on cell and tissue processes:
- Verapamil promotes the reaction [Paraquat results in decreased cellular metabolic process], in Madin Darby Canine Kidney Cells, Cell Line (PMID 30790579)
- Verapamil results in decreased cellular response to xenobiotic stimulus, in Madin Darby Canine Kidney Cells (PMID 27376922)
- [Verapamil results in decreased cellular response to xenobiotic stimulus] which results in decreased export of calcein AM, in Madin Darby Canine Kidney Cells (PMID 27376922)
- Ouabain promotes the reaction [Verapamil results in increased positive regulation of urine volume], in Kidney (PMID 6093556)
- Verapamil results in increased positive regulation of urine volume, in Kidney (PMID 6093556)
- [Propranolol co-treated with Verapamil] results in decreased regulation of blood pressure, in Cardiovascular System (PMID 3813074)
- Verapamil inhibits the reaction [Norepinephrine results in increased regulation of blood pressure], in Blood Vessels (PMID 3791353)
- Verapamil results in decreased regulation of blood pressure, in Cardiovascular System (PMID 2856703, 6093556)
- Verapamil results in decreased regulation of blood pressure, in Blood Vessels (PMID 1928882, 3500100)
- Verapamil results in decreased regulation of blood pressure, in Aorta (PMID 6806507)
- Verapamil affects regulation of cardiac muscle cell contraction, in Myocytes, Cardiac (PMID 25820236)
- [Atropine co-treated with Propranolol] inhibits the reaction [Verapamil results in increased regulation of heart rate], in Heart (PMID 6831652)
- [Propranolol co-treated with Verapamil] results in decreased regulation of heart rate, in Heart (PMID 3813074)
- Verapamil inhibits the reaction [Norepinephrine results in increased regulation of heart rate], in Heart (PMID 3791353)
- Verapamil inhibits the reaction [Xamoterol results in increased regulation of heart rate], in Heart (PMID 6141007)
- Verapamil results in decreased regulation of heart rate, in Heart (PMID 3969856, 6690104, 6831652)
- Verapamil results in decreased regulation of heart rate, in Blood Vessels (PMID 3500100)
- Verapamil results in increased regulation of heart rate, in Heart (PMID 1928882, 6831652)
- [Verapamil results in decreased activity of ABCB1 protein] which affects regulation of toxin transport, in Madin Darby Canine Kidney Cells (PMID 23200901)
- Ouabain promotes the reaction [Verapamil results in increased renal sodium excretion], in Kidney (PMID 6093556)
- Verapamil results in increased renal sodium excretion, in Kidney (PMID 6093556)
- [trandolapril co-treated with Verapamil] inhibits the reaction [Oxygen deficiency results in increased vasoconstriction], in Coronary Vessels (PMID 8909991)
- Verapamil inhibits the reaction [Contrast Media results in increased vasoconstriction], in Kidney (PMID 2240059)
- Verapamil inhibits the reaction [Potassium Chloride results in increased vasoconstriction], in Arteries (PMID 3440780)
- Verapamil inhibits the reaction [Potassium Chloride results in increased vasoconstriction], in Coronary Vessels (PMID 6831652)
- Verapamil promotes the reaction [Dinoprost results in increased vasoconstriction], in Lung, Blood Vessels (PMID 6571766)
- Verapamil inhibits the reaction [Adenosine results in increased vasodilation], in Coronary Vessels (PMID 12427424)
- Verapamil inhibits the reaction [ATL 146e results in increased vasodilation], in Coronary Vessels (PMID 12427424)
- Verapamil inhibits the reaction [Pinacidil results in increased vasodilation], in Coronary Vessels (PMID 12427424)
- Verapamil results in increased vasodilation, in Blood Vessels (PMID 1928882)
- Verapamil results in increased vasodilation, in Coronary Vessels (PMID 6831652)
